Treg Cell Metabolism and Function in Non-Lymphoid Tissues
Regulation of Treg Cell Metabolism and Function in Non-Lymphoid Tissues. Kai Yang. Front Immunol. 2022;13:909705. PMC9200993, F1

Immune signaling pathways involved in the regulation of Treg cell metabolism and adaptation to non-lymphoid tissues. Microenvironmental antigens, co-stimulators, TLRs, and cytokines orchestrate key immune signaling pathways to reprogram cellular metabolism of Tregs in adaptation to non-lymphoid tissues. The PI3K signaling pathway senses the immune signals derived from TCR, co-stimulatory receptors, co-inhibitory receptors, and TLRs, which in turn activates mTOR complexes to orchestrate reprogramming of cellular metabolism via various transcription factors. TCR and co-stimulation activates LKB1 signaling pathway that restricts STAT4 function and promotes stabilization of β-catenin and metabolic reprogramming of Tregs in maintaining immune homeostasis of multiple non-lymphoid tissues. In response to TCR and co-stimulatory signals in the tissue microenvironment, Tregs coordinate a variety of transcription factors that upregulate expression of the genes involved in diverse metabolic programs, including lipid biosynthesis, mitochondrial metabolism, glycolysis, FAO, and AA metabolism. Cytokines existed in various tissues sustain homeostasis and accumulation of tissue Tregs through different transcription factors. VAT-Treg cell accumulation is dependent upon TCR, FOXP3, and IL-33 signaling through activation of GATA3, IRF4, and BATF. IL-7 is required to maintain homeostasis and function of skin-Tregs. TCR, T cell receptor; FAO, fatty acid oxidation; AA, amino acids; VAT, visceral adipose tissue.

Possible Homo sapiens genes, matched automatically to the figure's text: CTNNB1, STAT4, CD28, TFAM, GCK, IL33, GATA3, BATF, IRF4
